Reaction: CMP-N-acetylneuraminate:(alpha-N-acetylneuraminyl-2,3-beta-D-galactosyl-1,3)-N-acetyl-D-galactosaminide alpha-2,6-N-acetylneuraminyltransferase
KEGG reaction R04635

Equation:
CMP-N-acetylneuraminate + alpha-N-Acetylneuraminyl-2,3-beta-D-galactosyl-1,3-N-acetyl-D-galactosaminyl-R <=> CMP + alpha-N-Acetylneuraminyl-2,3-beta-D-galactose-1,3-(alpha-N-acetylneuraminyl-2,6)-N-acetyl-D-galactosaminyl-R

Compounds:
  CMP (C00055, C9H14N3O8P)
  CMP-N-acetylneuraminate (C00128, C20H31N4O16P)
  alpha-N-Acetylneuraminyl-2,3-beta-D-galactosyl-1,3-N-acetyl-D-galactosaminyl-R (C04885, C25H41N2O19R)
  alpha-N-Acetylneuraminyl-2,3-beta-D-galactose-1,3-(alpha-N-acetylneuraminyl-2,6)-N-acetyl-D-galactosaminyl-R (C04926, C36H58N3O27R)

Substrate-product pairs:
  CMP / CMP-N-acetylneuraminate (RC00009)
  alpha-N-Acetylneuraminyl-2,3-beta-D-galactosyl-1,3-N-acetyl-D-galactosaminyl-R / alpha-N-Acetylneuraminyl-2,3-beta-D-galactose-1,3-(alpha-N-acetylneuraminyl-2,6)-N-acetyl-D-galactosaminyl-R (RC00247)

Enzymes:
  2.4.99.8 Transferred to (EC 2.4.3.7)

Orthologs:
  N-acetylgalactosaminide alpha-2,6-sialyltransferase (sialyltransferase 7C) (ST6GALNAC3, K03373): human ST6GALNAC3
  N-acetylgalactosaminide alpha-2,6-sialyltransferase (sialyltransferase 7D) (ST6GALNAC4, K03374): human ST6GALNAC4

Cross-references:
  RHEA: 53899
